One subsystem of Rienksma2014 - Genome-scale constraint-based metabolic model of M.tuberculosis (BioModels MODEL1411110000), a genome-scale metabolic model of Mycobacterium tuberculosis: 3 reactions and 3 genes.

reaction | equation | compartment | EC | gene rule | PMID
R00115 | NADP+ + 2 Glutathione <=> H+ + NADPH + Glutathione disulfide | cytoplasm | 1.8.1.7 | Rv2855 | -
R00251 | ATP + 2 H2O + Pidolic acid <=> ADP + Orthophosphate + L-Glutamate | cytoplasm | 3.5.2.9 | Rv0266c | -
R00894 | ATP + L-Glutamate + L-Cysteine <=> ADP + Orthophosphate + gamma-L-Glutamyl-L-cysteine | cytoplasm | 6.3.2.2 | Rv3704c | -

Genes: Rv2855, Rv0266c, Rv3704c

Subsystem: Glutathione metabolism